Relations of Homo sapiens 1-pyrroline-5-carboxylate in Recon X, through Pathway Commons
The pairs below are inferred automatically from reactions and complexes. Any citations are for those, not for the pair itself.

1-pyrroline-5-carboxylate is produced from FAD [PMID 10192398]; L-glutamic 5-semialdehyde [PMID 10037775]; L-proline [PMID 10192398, 11458019, 18506409]; ubiquinol-10 [PMID 18506409].
1-pyrroline-5-carboxylate is used to produce L-glutamate(1-) [PMID 8621661, 9700195]; L-glutamic 5-semialdehyde; L-proline [PMID 11458019, 18506409]; ubiquinol-10 [PMID 18506409].
1-pyrroline-5-carboxylate reacts with coenzyme Q10 [PMID 18506409].